Carbamoyl phosphate degradation in Trichomonas vaginalis

Class: Metabolic intermediate metabolism

Sub-pathway: CO(2) and NH(3) from carbamoyl phosphate
Step 1 of 1: Carbamate kinase, gene CBK, UniProt O96432, EC 2.7.2.2
  hydrogencarbonate + NH4(+) + ATP = carbamoyl phosphate + ADP + H2O + H(+) [RHEA:10152]
